Protein lipoylation via endogenous pathway in Legionella pneumophila (strain Corby)

Class: Protein modification

Sub-pathway: protein N(6)-(lipoyl)lysine from octanoyl-[acyl-carrier-protein]
Step 1 of 2: Octanoyltransferase, gene lipB (LPC_0931), UniProt A5IC06, EC 2.3.1.181
  octanoyl-[ACP] + L-lysyl-[protein] = N(6)-octanoyl-L-lysyl-[protein] + holo-[ACP] + H(+) [RHEA:17665]
  Location: Cytoplasm
  Function: Catalyzes the transfer of endogenously produced octanoic acid from octanoyl-acyl-carrier-protein onto the lipoyl domains of lipoate-dependent enzymes. Lipoyl-ACP can also act as a substrate although octanoyl-ACP is likely to be the physiological substrate.
  Evidence for the pathway: by sequence model
Step 2 of 2: Lipoyl synthase, gene lipA (LPC_2548), UniProt A5IGG3, EC 2.8.1.8
  [[Fe-S] cluster scaffold protein carrying a second [4Fe-4S](2+) cluster] + N(6)-octanoyl-L-lysyl-[protein] + 2 oxidized [2Fe-2S]-[ferredoxin] + 2 S-adenosyl-L-methionine + 4 H(+) = [[Fe-S] cluster scaffold protein] + N(6)-[(R)-dihydrolipoyl]-L-lysyl-[protein] + 4 Fe(3+) + 2 hydrogen sulfide + 2 5'-deoxyadenosine + 2 L-methionine + 2 reduced [2Fe-2S]-[ferredoxin] [RHEA:16585]
  Cofactors: [4Fe-4S] cluster
  Location: Cytoplasm
  Function: Catalyzes the radical-mediated insertion of two sulfur atoms into the C-6 and C-8 positions of the octanoyl moiety bound to the lipoyl domains of lipoate-dependent enzymes, thereby converting the octanoylated domains into lipoylated derivatives.
  Evidence for the pathway: by sequence model
